# Postsynaptic signaling complex (Akap5, Dlg4, Grin2, Pde10a, Pka)
Organism: Mus musculus
Source: CORUM 5.0

Subunits:
Dlg4
Grin2a
Grin2b
Pde10a
Prkar2a